HEY2 (hes related family bHLH transcription factor with YRPW motif 2)
Homo sapiens, CollecTRI

Content: signed transcription factor to target gene interactions collected from curated and text-mined resources

Activated targets (2):
- HEY1 (hes related family bHLH transcription factor with YRPW motif 1): GOA; PMID 15107403
- KDR (kinase insert domain receptor): GOA; PMID 15107403

Repressed targets (6):
- ACTA2 (actin alpha 2, smooth muscle): TRRUST; PMID 18239137
- GATA6 (GATA binding protein 6): TRRUST; PMID 16199874
- RUNX2 (RUNX family transcription factor 2): GOA; PMID 16025100
- SMTN (smoothelin): GEREDB; PMID 15987768
- GATA4 (GATA binding protein 4): TRRUST; PMID 16199874
- TBX2 (T-box transcription factor 2): GOA; PMID 17259303

Targets with no sign in the literature, counted as activated by default (12):
- CDKN1B (cyclin dependent kinase inhibitor 1B): ExTRI; PMID 16953280
- DDR1 (discoidin domain receptor tyrosine kinase 1): ExTRI; PMID 21398698
- DYM (dymeclin): ExTRI; PMID 16151017
- EFNB2 (ephrin B2): ExTRI; PMID 12814948, 23744056
- HES1 (hes family bHLH transcription factor 1): ExTRI; PMID 17611704
- HEY2 (hes related family bHLH transcription factor with YRPW motif 2): ExTRI; PMID 11095750, 11741889, 17020760, 23744056
- MMP10 (matrix metallopeptidase 10): ExTRI; PMID 22079635
- MYL2 (myosin light chain 2): ExTRI; PMID 23725765
- MYL7 (myosin light chain 7): ExTRI; PMID 23725765
- MYOCD (myocardin): ExTRI; PMID 16151017
- NOTCH4 (notch receptor 4): ExTRI; PMID 12814948
- NPPA (natriuretic peptide A): ExTRI; PMID 16199874
